Text mining of the figure suggests these Homo sapiens genes: IGF2, INSR, STAT3, CAMKK2, BAD, MTOR, EIF4E
Text mining of the figure suggests these Mus musculus genes: Igf2, Insr, ras, Stat3, Camkk2, Bad, Mtor, Bel, Eif4e, 106821731, Acc

Caption: Insulin receptor (INSR) belongs to a family of receptor tyrosine kinases that includes the receptor for insulin-like growth factor 1 (IGF-1R). Many tumour types have upregulated expression of IGF-1R, INSR, and potentially hybrid INSR/IGF-1Rs which facilitate increased activation of mitogenic, prosurvival and protein synthesis pathways following activation by of ligands insulin, IGF-1 or IGF-2. IGF-1 can bind the INSR with 2.5% the efficiency of insulin. Insulin, at physiological levels, will not activate the IGF-1R. Insulin and IGF-1 can activate signalling with varying potency through the hybrid INSR/IGF-1R. IGF2 is able to signal through each of the INSR, IGF-1R, and hybrid receptor (Hybrid R). Ligand binding to the INSR and IGF-1R activate numerous downstream pathways including phosphatidylinositol 3 kinase (PI3K)/Akt and Ras/MAPK pathways with many well-characterised downstream effects including increased glucose metabolism, inhibition of apoptosis (e.g., via FOXO and BAD-mediated pathways), and stimulation of cell proliferation (e.g., via mammalian target of rapamycin; mTOR). Reciprocal feedback regulation occurs in prostate cancer cells between the AR signalling and signalling through the PI3K-AKT-mTOR pathway. Unfettered activity through this pathway, associated with the common PTEN mutation, inhibits AR signalling and suggests a possible pathway to androgen-independent growth of prostate tumours. AMP-activated protein kinase (AMPK) is a potentially bifunctional modulator in prostate cancer cells. Activation of AMPK modulates insulin signalling by negatively regulating mTOR control of protein synthesis and halting cell proliferation. AMPK activation also promotes fatty acid oxidation and downregulates expression of SREBP and activity of acetyl-CoA carboxylase (ACC) resulting in decreased fatty acid synthesis. However, AMPK has complex regulation in prostate cancer cells and may potentiate increased proliferation and migration when activated downstream of the AR under the control of AR responsive regulator calcium/calmodulin-dependent protein kinase kinase 2 (CAMKK2). AR directly regulates CAMKK2 and upregulates AMPK which mediates AR-induced migration and invasion in a CAMKK2-dependent manner. In studies where metformin activation of AMPK results in cessation of cancer cell growth, signalling is thought to be through LKB-1 tumour suppressor; therefore, competition for AMPK signalling via LKB1 stimulation versus AR-mediated CAMKK2 activation could result in altered functional outcomes. DHT, dihydrogen testosterone; AR, androgen receptor; ARE, androgen response element; MAPK, mitogen-activated protein kinase.
Paper: The Interactions between Insulin and Androgens in Progression to Castrate-Resistant Prostate Cancer. Jennifer H. Gunter, et al. Adv Urol. 2012;2012:248607. PMC3324133, F1
Pathway figure: Insulin receptor (INSR) belongs to a family of receptor tyrosine kinases that includes the receptor for insulin-like growth factor 1 (IGF-1R)
